MNXR155242: CDP-choline: diacylglycerol choline phosphotransferase (22:6(4Z,7Z,10Z,13Z,16Z,19Z)/16:0)

Reaction: 1,2-Diacyl-sn-glycerol(22:6(4Z,7Z,10Z,13Z,16Z,19Z)/16:0) (MNXM1091577) + CDP-choline (MNXM1103046) = Phosphatidylcholine(22:6(4Z,7Z,10Z,13Z,16Z,19Z)/16:0) (MNXM1093810) + CMP (MNXM1103302)
Not balanced or not checked.
Compounds:
- 1,2-Diacyl-sn-glycerol(22:6(4Z,7Z,10Z,13Z,16Z,19Z)/16:0) (MNXM1091577; biggM:12dgr226n3160)
- CDP-choline (MNXM1103046; chebi:58779), C14H25N4O11P2, charge -1, SMILES C[N+](C)(C)CCOP(=O)([O-])OP(=O)([O-])OC[C@H]1O[C@@H](N2C=CC(N)=NC2=O)[C@H](O)[C@@H]1O
- Phosphatidylcholine(22:6(4Z,7Z,10Z,13Z,16Z,19Z)/16:0) (MNXM1093810; biggM:pc226n3160)
- CMP (MNXM1103302; chebi:60377), C9H12N3O8P, charge -2, SMILES NC1=NC(=O)N([C@@H]2O[C@H](COP(=O)([O-])[O-])[C@@H](O)[C@H]2O)C=C1

The same reaction in each source database:
- BiGG CHOPT_DHA_PALM_c (CDP-choline: diacylglycerol choline phosphotransferase (22:6(4Z,7Z,10Z,13Z,16Z,19Z)/16:0)): CMP C9H12N3O8P + H+ + Phosphatidylcholine(22:6(4Z,7Z,10Z,13Z,16Z,19Z)/16:0) = CDPcholine C14H25N4O11P2 + 1,2-Diacyl-sn-glycerol(22:6(4Z,7Z,10Z,13Z,16Z,19Z)/16:0)
